SEED subsystem: CR clusters Euk 7 GlucoseP isomerase

Functional roles, each with the reactions it catalyses.

Glucose-6-phosphate isomerase (EC 5.3.1.9)
  D-glucose-6-phosphate <=> D-fructose-6-phosphate (rxn00558)
  D-glucose-6-phosphate <=> beta-D-Glucose 6-phosphate (rxn01977)
  beta-D-Glucose 6-phosphate <=> D-fructose-6-phosphate (rxn02380)
6-phosphofructokinase (EC 2.7.1.11)
  ATP + D-fructose-6-phosphate <=> ADP + H+ + D-fructose-1,6-bisphosphate (rxn00545)
  ATP + Sedoheptulose7-phosphate <=> ADP + H+ + Sedoheptulose 1,7-bisphosphate (rxn01343)
  ATP + D-Tagatose 6-phosphate <=> ADP + H+ + D-Tagatose 1,6-biphosphate (rxn02314)

Class: Experimental Subsystems